MNXR150859: RXN-9498.c

Reaction: 8-O-methylsterigmatocystin = Aflatoxin G1
Not balanced or not checked.
Compounds:
- 8-O-methylsterigmatocystin (MNXM3522; chebi:18171), C19H14O6, charge 0, SMILES COC1=C2C(=O)C3=C(OC)C=C4O[C@H]5OC=C[C@H]5C4=C3OC2=CC=C1
- Aflatoxin G1 (MNXM729849; chebi:80706), C17H12O7, charge 0, SMILES COC1=C2C3=C(C(=O)OCC3)C(=O)OC2=C2C(=C1)O[C@H]1OC=C[C@@H]21

The same reaction in each source database:
- KEGG R10483: O-Methylsterigmatocystin <=> Aflatoxin G1
- ModelSEED rxn25627 (RXN-9498.c): O-Methylsterigmatocystin = Aflatoxin G1
